Roles of FGF signaling in stem cell self-renewal, senescence and aging
Roles of FGF signaling in stem cell self-renewal, senescence and aging. Daniel L. Coutu, et al. Aging (Albany NY). 2011 Oct;3(10):920-933. PMC3229969, F2

A) FGFRs possess three extracellular immunoglobulin-like domains (Ig I to III), a transmembrane domain (TM) and an intracellular protein tyrosine kinase domain (PTK).The third Ig-like domain (III) is thought to confer ligand specificity. The C-terminal half of this IgIII domain (dotted line) is alternatively encoded by either exon 8 or 9 of the receptor gene, which create the two main isoforms of FGFR1, 2 and 3 (IIIb for exon 8 and IIIc for exon 9). Other isoforms also exist (no PTK domain, no TM domain) but are less abundant. B) Creation of the ternary complex between heparan sulfate proteoglycans (HSPGs), FGF ligands, and FGFRs leads to autophosphorylation of the PTK domains and activation of a number of intracellular pathways downstream. FRS2 and Grb2 and the main mediators of the signaling and activate various effectors such as PI3K/AKT and MAPKs. Other pathways (Shp2, PLC-γ) are also activated. Note that activation of the PI3K pathway can lead to phosphorylation of MDM2 on Ser186, leading to its translocation to the nucleus and subsequent degradation of p53.

Text mining of the figure suggests these Homo sapiens genes: FRS2, GRB2, GAB1, PDK1, MDM2
